magnesium-protoporphyrin IX monomethyl ester (oxidative) cyclase
EC 1.14.13.81
Class: Oxidoreductases > Acting on paired donors, with incorporation or reduction of molecular oxygen > With NADH or NADPH as one donor, and incorporation of one atom of oxygen into the other donor
Systematic name: magnesium-protoporphyrin-IX 13-monomethyl ester,NADPH:oxygen oxidoreductase (hydroxylating)
Also called: Mg-protoporphyrin IX monomethyl ester (oxidative) cyclase

[Reaction]
* magnesium-protoporphyrin IX 13-monomethyl ester + 3 NADPH + 3 H+ + 3 O2 = 3,8-divinyl protochlorophyllide a + 3 NADP+ + 5 H2O (overall reaction)
* (1a) magnesium-protoporphyrin IX 13-monomethyl ester + NADPH + H+ + O2 = 131-hydroxy-magnesium-protoporphyrin IX 13-monomethyl ester + NADP+ + H2O
* (1b) 131-hydroxy-magnesium-protoporphyrin IX 13-monomethyl ester + NADPH + H+ + O2 = 131-oxo-magnesium-protoporphyrin IX 13-monomethyl ester + NADP+ + 2 H2O
* (1c) 131-oxo-magnesium-protoporphyrin IX 13-monomethyl ester + NADPH + H+ + O2 = 3,8-divinyl protochlorophyllide a + NADP+ + 2 H2O

[Reactions in KEGG]
* Magnesium protoporphyrin monomethyl ester + 3 NADPH + 3 H+ + 3 Oxygen <=> Divinylprotochlorophyllide + 3 NADP+ + 5 H2O (R10068)
* Magnesium protoporphyrin monomethyl ester + NADPH + H+ + Oxygen <=> 13(1)-Hydroxy-magnesium-protoporphyrin IX 13-monomethyl ester + NADP+ + H2O (R06265)
* 13(1)-Hydroxy-magnesium-protoporphyrin IX 13-monomethyl ester + NADPH + H+ + Oxygen <=> 13(1)-Oxo-magnesium-protoporphyrin IX 13-monomethyl ester + NADP+ + 2 H2O (R06266)
* 13(1)-Oxo-magnesium-protoporphyrin IX 13-monomethyl ester + NADPH + H+ + Oxygen <=> Divinylprotochlorophyllide + NADP+ + 2 H2O (R06267)

[Substrates]
* magnesium-protoporphyrin IX 13-monomethyl ester; NADPH; H+; O2; 131-hydroxy-magnesium-protoporphyrin IX 13-monomethyl ester; 131-oxo-magnesium-protoporphyrin IX 13-monomethyl ester

[Products]
* 3,8-divinyl protochlorophyllide a; NADP+; H2O; 131-hydroxy-magnesium-protoporphyrin IX 13-monomethyl ester; 131-oxo-magnesium-protoporphyrin IX 13-monomethyl ester

[Pathways]
* Porphyrin metabolism (map00860)
* Metabolic pathways (map01100)
* Biosynthesis of secondary metabolites (map01110)

[Comment]
* Requires iron(II) for activity. The enzyme participates in the biosynthesis of chlorophyllide a in aerobic organisms. The same transformation is achieved in anaerobic organisms by EC 1.21.98.3, anaerobic magnesium-protoporphyrin IX monomethyl ester cyclase. Some facultative phototrophic bacteria, such as Rubrivivax gelatinosus, possess both enzymes.

[Orthologs]
* magnesium-protoporphyrin IX monomethyl ester (oxidative) cyclase (acsF, chlE, K04035): Arabidopsis CRD1

[History]
* EC 1.14.13.81 created 2003, modified 2017

[References]
* Walker CJ et al. The magnesium-protoporphyrin IX (oxidative) cyclase system. Studies on the mechanism and specificity of the reaction sequence. Biochem J 255:685-92 (1988) PMID:3202840
* Bollivar DW and Beale SI. The Chlorophyll Biosynthetic Enzyme Mg-Protoporphyrin IX Monomethyl Ester (Oxidative) Cyclase (Characterization and Partial Purification from Chlamydomonas reinhardtii and Synechocystis sp. PCC 6803). Plant Physiol 112:105-114 (1996) PMID:12226378
* Pinta V et al. Rubrivivax gelatinosus acsF (previously orf358) codes for a conserved, putative binuclear-iron-cluster-containing protein involved in aerobic oxidative cyclization of Mg-protoporphyrin IX monomethylester. J Bacteriol 184:746-53 (2002) PMID:11790744
* Tottey S et al. Arabidopsis CHL27, located in both envelope and thylakoid membranes, is required for the synthesis of protochlorophyllide. Proc Natl Acad Sci U S A 100:16119-24 (2003) PMID:14673103
